MNXR176617: ent-kaurenoic acid oxidase

Reaction: 2 H(+) (MNXM1) + ent-kaur-16-en-19-oate (MNXM728350) + 3 O2 (MNXM735438) + 3 NADPH (MNXM738702) = gibberellin A12 (MNXM496901) + 3 NADP(+) (MNXM5) + 4 H2O (WATER)
Mass and charge balanced.
EC numbers: 1.14.13.79 (Transferred entry: 1.14.14.107)

The same reaction in each source database:
- ModelSEED rxn23454 (ent-kaurenoic acid oxidase; RXN-13189.c): 3 NADPH + 3 O2 + 2 H+ + Kaurenic acid = 4 H2O + 3 NADP + Gibberellin A12
